DPF2: pathway-derived functional interactions
Reactome functional interaction network. Organism: Homo sapiens.

- DPF2 acts on [catalysis] H3-3A, H3C1, H3C15, H4C1.
- DPF2 is acted on by [activation] ITGB1.
- DPF2 is acted on by [expression control] NRF1.
- DPF2 is functionally linked, without direction, to [same complex, shared input] ACTB, ACTL6A, ARID1A, ARID1B, BCL11A, BCL11B, BCL7A, BCL7B, BCL7C, C19ORF84, CHD3, CHD4, DNMT3A, DNMT3L, HDAC1, HDAC2, MBD3, MITF, MTA1, MTA2, MTA3, PIWIL4, RBBP4, RBBP7, SMARCA2, SMARCA4, SMARCB1, SMARCC1, SMARCC2, SMARCD1, SMARCE1, SPOCD1, SS18, SS18L1.
- DPF2 is functionally linked, without direction, to [same complex] SMARCD2, SMARCD3.
- DPF2 is functionally linked, without direction, to [same reaction] IRF4, USF1.
- DPF2 is functionally linked, without direction, to [shared input] ACTL6B, DPF1, DPF3.